A glycan

Properties
- Mass: 1143 (Cer)
- Composition: (Gal)2 (GalNAc)1 (Glc)1 (LFuc)1 (Neu5Gc)1 (Cer)1

The glycan described above: (Gal)2 (GalNAc)1 (Glc)1 (LFuc)1 (Neu5Gc)1 (Cer)1
KEGG glycan G01152

Cross-references
- CCSD
- :
- 1080
- 8368
- 9190
- 14409
- 21072
- GlyTouCan:
- G14876IZ
- JCGGDB:
- JCGG-STR026556
